benzamide
Macaca mulatta, Comparative Toxicogenomics Database, MeSH C037689

Benzamide analog binds to protein:
- DRD2 (PMID 10638823)

Interactions in context:
- benzamide analog binds to and results in decreased activity of DRD2 protein (PMID 12373430)
- benzamide analog binds to and results in decreased activity of DRD3 protein (PMID 10591881, 12373430)
- [benzamide analog binds to and results in decreased activity of DRD3 protein] which affects the susceptibility to Cocaine (PMID 10591881)
- benzamide analog binds to and results in decreased activity of SLC6A9 protein (PMID 18355687)
